Reaction: CDP-choline + 1-alkyl 2-acylglycerol = CMP + 1-alkyl 2-acylglycerol 3-phosphocholine + H2O
Not balanced or not checked.
Compounds:
- CDP-choline (MNXM1103046; chebi:58779), C14H25N4O11P2, charge -1, SMILES C[N+](C)(C)CCOP(=O)([O-])OP(=O)([O-])OC[C@H]1O[C@@H](N2C=CC(N)=NC2=O)[C@H](O)[C@@H]1O
- 1-alkyl 2-acylglycerol (MNXM741344; biggM:ak2g_cho), C4H6O4*2, charge 0, SMILES [*]OC[C@H](CO)OC([*])=O
- CMP (MNXM1103302; chebi:60377), C9H12N3O8P, charge -2, SMILES NC1=NC(=O)N([C@@H]2O[C@H](COP(=O)([O-])[O-])[C@@H](O)[C@H]2O)C=C1
- 1-alkyl 2-acylglycerol 3-phosphocholine (MNXM164030; biggM:ak2gchol_cho), C9H19NO7P*2, charge 1, SMILES [*]OC[C@H](COP(=O)(O)OCC[N+](C)(C)C)OC([*])=O
- H2O (WATER; mnx:WATER), H2O, charge 0, SMILES [H]O[H]

The same reaction in each source database:
- BiGG: CMP C9H12N3O8P + H+ + H2O H2O + 1-alkyl 2-acylglycerol 3-phosphocholine = CDPcholine C14H25N4O11P2 + 1-alkyl 2-acylglycerol

Names: Alkyl acylglycerol phosphocholine transferase

Source identifiers: BiGG AGLPC_cho
MetaNetX MNXR95532
